# Endonuclease V (nfi, b3998, UniProt P68739)

Organism: Escherichia coli K-12 MG1655
EC: 3.1.21.7
General function: DNA repair
Specific function: DNA repair enzyme involved in the repair of deaminated bases. Selectively cleaves double-stranded DNA at the second phosphodiester bond 3' to a deoxyinosine leaving behind the intact lesion on the nicked DNA. Has a wide substrate spectrum. In addition to deoxyinosine-containing DNA, the enzyme cleaves DNA containing urea residues, AP sites, base mismatches, insertion/deletion mismatches, flaps, and pseudo-Y structures. Participates in the excision repair of hypoxanthine and xanthine (deaminated adenine and guanine) in DNA. It thereby reduces the mutagenic effects of nitrous acid by attacking lesions caused by nitrosative deamination. Also active on inosines in single- and double-stranded RNA. May cleave tRNA(Arg2), which contains inosine at the wobble position.

## Gene Ontology
Function: cytoplasm; deoxyribonuclease V activity; DNA repair; magnesium ion binding